SEM1 (split hand/foot malformation (ectrodactyly) type 1)
Signalling relations curated in SPIKE. Organism: Homo sapiens.

- Downstream: SEM1 activates (+) BRCA2 by physical interaction [Li 2006, PMID 16205630]
- Interacts with: PCID2 (Y2H) [PMID 17145710]; BRCA2 (Y2H) [PMID 10373512, 17145710, 17563742]